norsolorinic acid ketoreductase
EC 1.1.1.349
Class: Oxidoreductases > Acting on the CH-OH group of donors > With NAD+ or NADP+ as acceptor
Systematic name: (1'S)-averantin:NADP+ oxidoreductase
Also called: aflD (gene name); nor-1 (gene name)

Reaction
  (1'S)-averantin + NADP+ = norsolorinic acid + NADPH + H+

Reactions in KEGG
  (1'S)-Averantin + NADP+ <=> Norsolorinic acid + NADPH + H+ (R10309)

Substrates
  (1'S)-averantin; NADP+

Products
  norsolorinic acid; NADPH; H+

Pathways
  Aflatoxin biosynthesis (map00254)
  Metabolic pathways (map01100)
  Biosynthesis of secondary metabolites (map01110)

Comment
  Involved in the synthesis of aflatoxins in the fungus Aspergillus parasiticus.

Orthologs
  norsolorinic acid ketoreductase (AFLD, NOR-1, K17644)

History
  EC 1.1.1.349 created 2013

References
  Yabe K et al. Stereochemistry during aflatoxin biosynthesis: conversion of norsolorinic acid to averufin. Appl Environ Microbiol 59:2486-92 (1993) PMID:8368836
  Zhou R and Linz JE. Enzymatic function of the nor-1 protein in aflatoxin biosynthesis in Aspergillus parasiticus. Appl Environ Microbiol 65:5639-41 (1999) PMID:10584035
